Organism: Mus musculus

Receptors in cell-cell communication lists:
Esr1 (Estrogen receptor): listed by Ding 2016
Rara (Retinoic acid receptor alpha): listed by Ding 2016
Rxra (Retinoic acid receptor RXR-alpha): listed by Ding 2016

Ligand: Rac3
Protein name: Ras-related C3 botulinum toxin substrate 3